MNXR101314: M4B phosphoethanolaminyl transferase, endoplasmic reticulum

Reaction: phosphatidylethanolamine (MNXM115) + ({[(mannosyl),(phosphoethanolaminyl)]-dimannosyl},{phosphoethanolaminyl})-mannosyl-glucosaminyl-acylphosphatidylinositol (M4B) (MNXM6024) = M LPAREN em RPAREN 3gacpail hs (MNXM147142) + Diacylglycerol (homo sapiens) (MNXM738565)
Not balanced or not checked.
Compounds:
- phosphatidylethanolamine (MNXM115; chebi:16038), C7H12NO8P*2, charge 0, SMILES [*]C(=O)OCC(COP(=O)(O)OCCN)OC([*])=O
- ({[(mannosyl),(phosphoethanolaminyl)]-dimannosyl},{phosphoethanolaminyl})-mannosyl-glucosaminyl-acylphosphatidylinositol (M4B) (MNXM6024; biggM:mem2emgacpail_hs)
- M LPAREN em RPAREN 3gacpail hs (MNXM147142; biggM:m_em_3gacpail_hs)
- Diacylglycerol (homo sapiens) (MNXM738565; biggM:dag_hs), C47H68O5, charge 0, SMILES CCC=CC/C=C\C/C=C\C/C=C\C/C=C\CC=CCCC(=O)OC[C@H](CO)OC(=O)CC/C=C\C/C=C\C/C=C\C/C=C\C/C=C\C/C=C\CC

The same reaction in each source database:
- BiGG M4BET2er (M4B phosphoethanolaminyl transferase, endoplasmic reticulum): Diacylglycerol (homo sapiens) + M LPAREN em RPAREN 3gacpail hs r = ({[(mannosyl),(phosphoethanolaminyl)]-dimannosyl},{phosphoethanolaminyl})-mannosyl-glucosaminyl-acylphosphatidylinositol (M4B) + Phosphatidylethanolamine (homo sapiens)
